Pathway figure: Hepatitis B virus inhibits intrinsic RIG-I and RIG-G immune signaling via inducing miR146a
Paper: Hepatitis B virus inhibits intrinsic RIG-I and RIG-G immune signaling via inducing miR146a. Zhaohua Hou, et al. Sci Rep. 2016;6:26150. PMC4876503, F6
Text mining of the figure suggests these Homo sapiens genes: IFNA1, IFNAR1, MAVS, MIR146A, STAT1

Caption: (1) HBV infection promoted endogenous miR146a transcription in hepatocytes. (2) miR146a directly targeted RIG-I and RIG-G mRNA, and then impaired RIG-I pathway axis-induced type I IFN production. (3) miR146a also inhibited STAT1 in a sequence-dependent manner, attenuates IFN-induced anti-viral genes expression and ultimately weaken anti-HBV response.
